Organism: Saccharolobus islandicus (strain Y.N.15.51 / Yellowstone #2) (Sulfolobus islandicus)

Member: Probable deoxyhypusine synthase, gene dys (YN1551_1607), UniProt C3NHT5, EC 2.5.1.46
  [eIF5A protein]-L-lysine + spermidine = [eIF5A protein]-deoxyhypusine + propane-1,3-diamine [RHEA:33299]
  Cofactors: NAD(+)
  Function: Catalyzes the NAD-dependent oxidative cleavage of spermidine and the subsequent transfer of the butylamine moiety of spermidine to the epsilon-amino group of a specific lysine residue of the eIF-5A precursor protein to form the intermediate deoxyhypusine residue.
  Evidence for the pathway: by sequence model

Pathway: eIF5A hypusination (protein modification) in Saccharolobus islandicus (strain Y.N.15.51 / Yellowstone #2) (Sulfolobus islandicus).
